EIF2AK4 (Homo sapiens): relations recorded in HumanCyc
These relations were computed from reaction records, so a cited paper may support only one of the underlying steps.

EIF2AK4 catalyses a step that follows the step catalysed by OGA [PMID 11788610].